Reaction: 1,2-Diacyl-sn-glycerol (1-(11Z)-octadecenoyl,2-(9Z)-octadecenoyl, 18:1(11Z)/18:1(9Z)) + octadecanoate = Triacylglycerol (18:1(11Z)/18:1(9Z)/18:0) + H2O
Not balanced or not checked.
Compounds:
- 1,2-Diacyl-sn-glycerol (1-(11Z)-octadecenoyl,2-(9Z)-octadecenoyl, 18:1(11Z)/18:1(9Z)) (MNXM145566; biggM:12dgr18111Z1819Z)
- octadecanoate (MNXM236; chebi:25629), C18H35O2, charge -1, SMILES CCCCCCCCCCCCCCCCCC(=O)[O-]
- Triacylglycerol (18:1(11Z)/18:1(9Z)/18:0) (MNXM728762; biggM:tag18111Z1819Z180)
- H2O (WATER; mnx:WATER), H2O, charge 0, SMILES [H]O[H]

The same reaction in each source database:
- BiGG: H+ + Octadecanoate (n-C18:0) + 1,2-Diacyl-sn-glycerol (1-(11Z)-octadecenoyl,2-(9Z)-octadecenoyl, 18:1(11Z)/18:1(9Z)) = H2O H2O + Triacylglycerol (18:1(11Z)/18:1(9Z)/18:0)

Names: Triacylglycerol acylhydrolase (18:1(11Z)/18:1(9Z)/18:0)

Source identifiers: BiGG TAGAH18111Z1819Z180
MetaNetX MNXR104690
